Reaction catalysed:
- [mycofactocin precursor peptide]-C-terminal glycyl-N-{[2-(4-hydroxyphenyl)ethenyl]-3-methylbutanamide} + AH2 + S-adenosyl-L-methionine = [mycofactocin precursor peptide]-C-terminal glycyl-N-{5-[(4-hydroxyphenyl)methyl]-4,4-dimethyl-2-oxopyrrolidin-3-yl}acetamide + 5'-deoxyadenosine + L-methionine + A + H(+)
Rhea reactions: [mycofactocin precursor peptide]-C-terminal glycyl-N-{[2-(4-hydroxyphenyl)ethenyl]-3-methylbutanamide} + AH2 + S-adenosyl-L-methionine = [mycofactocin precursor peptide]-C-terminal glycyl-N-{5-[(4-hydroxyphenyl)methyl]-4,4-dimethyl-2-oxopyrrolidin-3-yl}acetamide + 5'-deoxyadenosine + L-methionine + A + H(+) (RHEA:65500)
Cofactors recorded on its proteins: [4Fe-4S] cluster (4)

Swiss-Prot proteins (4 in 4 organisms):
- Mycobacterium tuberculosis (strain ATCC 25618 / H37Rv): mftC (P9WJ79)
- Mycobacterium tuberculosis (strain CDC 1551 / Oshkosh): mftC (P9WJ78)
- Mycobacterium ulcerans (strain Agy99): mftC (A0PM49)
- Mycolicibacterium smegmatis (strain ATCC 700084 / mc(2)155) (Mycobacterium smegmatis): mftC (A0QSB8)

This is EC 4.1.99.26, 3-amino-5-[(4-hydroxyphenyl)methyl]-4,4-dimethylpyrrolidin-2-one synthase.
Class: Lyases (EC 4.-.-.-) > Carbon-carbon lyases (EC 4.1.-.-) > Other carbon-carbon lyases (EC 4.1.99.-)
Comments:
- This is a bifunctional radical AdoMet (radical SAM) enzyme that catalyzes the first two steps in the biosynthesis of the enzyme cofactor mycofactocin.
- Activity requires the presence of the MftB chaperone.
- The reaction occurs in the right-to-left direction.
- The other activity of the enzyme is EC 1.3.98.7.
